A KEGG ortholog group

Pathways:
* Integrin signaling (map04518)
* Regulation of actin cytoskeleton (map04810)

Functional classification:
* KEGG Orthology (KO) > Brite Hierarchies > Protein families: signaling and cellular processes > Cell adhesion molecules
* KEGG Orthology (KO) > Brite Hierarchies > Protein families: signaling and cellular processes > CD molecules
* Cell adhesion molecules > Integrins > Integrin alpha subunits
* CD molecules > Proteins

The ortholog described above: integrin alpha D
KEGG ortholog K06594
Symbol: ITGAD, CD11d

Genes in model organisms:
* Homo sapiens (human): ITGAD
* Mus musculus (house mouse): Itgad
* Rattus norvegicus (rat): Itgad

References:
* Van der Vieren M et al. A novel leukointegrin, alpha d beta 2, binds preferentially to ICAM-3. Immunity 3:683-90 (1995) PMID:8777714
* McKillop WM et al. The extracellular domain of CD11d regulates its cell surface expression. J Leukoc Biol 86:851-62 (2009) doi:10.1189/jlb.0309150
